Sofosbuvir
Homo sapiens, Comparative Toxicogenomics Database, MeSH D000069474

Effects on cell and tissue processes:
- Sofosbuvir promotes the reaction [Amiodarone affects inorganic cation transmembrane transport], in Myocytes, Cardiac, Pluripotent Stem Cells (PMID 27503387)
- Sofosbuvir promotes the reaction [Amiodarone affects regulation of calcium-mediated signaling], in Myocytes, Cardiac, Pluripotent Stem Cells (PMID 27503387)
